IGF2R (Homo sapiens): relations recorded in Comparative Toxicogenomics Database
Pathway Commons computed the links between genes from records about chemicals. Many just mean that two genes share a chemical or a treatment in the cited papers.

IGF2R has its expression controlled by IGF1 [PMID 21664031]; IGF2 [PMID 21664031]; INS [PMID 21664031]; MIR19B1 [PMID 27289489]; NOG [PMID 27188386].
IGF2R has its state changed by ALDH1A1 [PMID 16680587, 27793605]; ALDH1A2 [PMID 10862743, 12547725, 16166285, 16368932, 16680587, 16818722 and 4 more]; ALDH1A3 [PMID 16207763, 16680587, 16836633, 17473173, 17526768, 18831967 and 1 more]; AQP7 [PMID 11972053, 32406909]; AQP9 [PMID 11972053, 19341753, 32406909]; AS3MT [PMID 28537708, 32406909]; CTSL [PMID 23968587, 32406909]; CYP26A1 [PMID 16680587, 18059332]; CYP26B1 [PMID 16680587, 29379198]; GSTO1 [PMID 16930657, 32406909]; HCAR2 [PMID 16386710, 16680587]; HCAR3 [PMID 16386710, 16680587]; HMOX1 [PMID 16680587, 21660147]; OGA; PNP [PMID 12928150, 19248796, 32406909]; PPARG [PMID 16680587]; PTGDS [PMID 16386710, 16680587]; PTGS1 [PMID 16386710, 16680587]; RDH10 [PMID 16680587, 16982809]; SDR16C5 [PMID 16680587, 27793605]; SLCO1B1 [PMID 16479312, 32406909].
IGF2R is affected by 2,2',4,4'-Tetrabromodiphenyl ether [PMID 31675489]; 2,4,6-tribromophenol [PMID 31675489]; 2-methylcholine [PMID 21179406]; 3,3',5,5'-tetrabromobisphenol A [PMID 31675489]; 4,4'-sulfonyldiphenol [PMID 31601247]; Aflatoxin B2 alpha [PMID 30157460]; Arsenic [PMID 28793237]; Arsenic Trioxide [PMID 25419056]; Bisphenol B [PMID 34186270]; Copper [PMID 20971185, 24690739]; FR900359 [PMID 37730182]; N-methyl-4-phenylpyridinium [PMID 12710931]; Resveratrol [PMID 12002526]; Salinomycin [PMID 19682730]; Selenium [PMID 19244175]; Vitamin E [PMID 19244175]; acetylsalicylic acid [PMID 15928584]; acrolein [PMID 32845096]; acrylamide [PMID 32763439]; aflatoxin B1 [PMID 27153756, 30157460]; all-trans-retinoic acid [PMID 16680587, 33167477]; arsenite(3-) [PMID 22959463, 32406909]; atrazine [PMID 22378314]; azoxystrobin [PMID 33512557]; benzo[a]pyrene [PMID 19770486, 20064835, 27901495, 30157460].
IGF2R is affected by bisphenol A [PMID 25181051, 29275510, 30903817, 31675489, 31726260, 32353937 and 3 more]; bisphenol F [PMID 34186270]; caffeine [PMID 35688186]; carbamazepine [PMID 25979313]; chloroacetaldehyde [PMID 25596134]; cidofovir anhydrous [PMID 25596134]; cobalt dichloride [PMID 19320972]; copper(II) sulfate [PMID 19549813]; cyclosporin A [PMID 20106945, 25562108, 25596134]; dicrotophos [PMID 28302478]; disulfiram [PMID 24690739]; dorsomorphin [PMID 27188386]; doxorubicin [PMID 29803840]; enzyme inhibitor [PMID 23301498]; folic acid [PMID 21867686]; genistein [PMID 22228119]; ifosfamide [PMID 25596134]; ivermectin [PMID 32959892]; menadione [PMID 20044591]; metformin [PMID 21664031]; ozone [PMID 32845096]; paracetamol [PMID 21420995, 33387578]; perfluorooctanoic acid [PMID 35548680]; pesticide [PMID 27406225]; phenylmercury acetate [PMID 26272509, 27188386].
IGF2R is affected by picoxystrobin [PMID 33512557]; ribonucleotide; rotenone [PMID 33512557]; sodium arsenite [PMID 20816728]; sodium dodecyl sulfate [PMID 31734321]; sulforaphane [PMID 31838189]; sunitinib [PMID 31533062]; temozolomide [PMID 31758290]; trichostatin A [PMID 28542535]; urethane [PMID 28818685]; valproic acid [PMID 17292431, 17963808, 19101580, 23179753, 25979313, 28001369 and 1 more].
IGF2R is in a complex with G3BP1; IGF2.